ONO-8430506
Mus musculus, Comparative Toxicogenomics Database, MeSH C000592118

ONO-8430506 results in decreased expression of protein:
- Ccl2, Cxcl15, Vegfa (PMID 26037280)
- Csf3, Tnf (PMID 26071407)

ONO-8430506 results in decreased activity of protein:
- Enpp2 (PMID 24599971)

Interactions in context:
- [ONO-8430506 results in decreased activity of ENPP2 protein] which results in decreased abundance of lysophosphatidic acid (PMID 24599971, 25398768)
- [[ONO-8430506 results in decreased activity of ENPP2 protein] which results in decreased abundance of lysophosphatidic acid] which results in decreased expression of NFE2L2 (PMID 25398768)
- [ONO-8430506 results in decreased activity of ENPP2 protein] which results in decreased chemical synthesis of and results in decreased abundance of lysophosphatidic acid (PMID 25896349)
- [[ONO-8430506 results in decreased activity of ENPP2 protein] which results in decreased chemical synthesis of and results in decreased abundance of lysophosphatidic acid] which results in increased expression of ENPP2 mRNA (PMID 25896349, 25896349)
- ONO-8430506 results in decreased expression of [PDGFA protein binds to PDGFA protein] (PMID 26037280)

Effects on cell and tissue processes:
- ONO-8430506 results in decreased angiogenesis (PMID 26037280)
- ONO-8430506 results in decreased granulocyte colony-stimulating factor production, in Adipose Tissue (PMID 26071407)
- [[ONO-8430506 results in decreased activity of ENPP2 protein] which results in decreased chemical synthesis of lysophosphatidic acid] which results in decreased positive regulation of cytokine production involved in inflammatory response, in Adipose Tissue (PMID 26071407)
- ONO-8430506 results in decreased tumor necrosis factor production, in Adipose Tissue (PMID 26071407)
